Curated lipid reactions of one Rattus norvegicus enzyme (SwissLipids):

- ATP + CoA + (5Z,8Z,11Z,14Z)-eicosatetraenoate => (5Z,8Z,11Z,14Z)-eicosatetraenoyl-CoA + AMP + diphosphate [RHEA:19714]
- 1 ATP + 1 5-hydroxy-(6E,8Z,11Z,14Z)-eicosatetraenoate + 1 CoA => 1 5-HETE-CoA + 1 AMP + 1 diphosphate [RHEA:52109]
- 1 12-hydroxy-(5Z,8Z,10E,14Z)-eicosatetraenoate + 1 CoA + 1 ATP => 1 diphosphate + 1 AMP + 1 12-hydroxy-(5Z,8Z,10E,14Z)-eicosatetraenoyl-CoA [RHEA:52113]
- 1 ATP + 1 15-hydroxy-(5Z,8Z,11Z,13E)-eicosatetraenoate + 1 CoA => 1 AMP + 1 diphosphate + 1 15-hydroxy-(5Z,8Z,11Z,13E)-eicosatetraenoyl-CoA [RHEA:52117]

The entry described above is Acsl6 (Long-chain-fatty-acid--CoA ligase 6, P33124), Rattus norvegicus.